Organism: Homo sapiens
Source: OmniPath curated transcription factor targets

Targets, with the resources that list them (4):
- TAGLN (transgelin): CollecTRI, TRRUST; PMID 14970199
- SRF (serum response factor): CollecTRI, TRRUST; PMID 14565952
- SCAI (suppressor of cancer cell invasion): CollecTRI, TRRUST; PMID 19625774
- COL1A1 (collagen type I alpha 1 chain): CollecTRI, TRRUST; PMID 22049076

Transcription factor: MRTFA (myocardin related transcription factor A)
